EC 4.3.1.14, 3-aminobutyryl-CoA ammonia-lyase (SABIO-RK enzyme)
Other names: L-3-aminobutyryl-CoA ammonia-lyase (crotonoyl-CoA-forming); L-3-aminobutyryl-CoA deaminase; L-3-aminobutyryl-CoA ammonia-lyase
Class: Lyases > Carbon-nitrogen lyases > Ammonia-lyases

Reactions measured:
- L-3-Aminobutyryl-CoA <-> NH3 + Crotonoyl-CoA